# ATP-binding cassette, subfamily B (MDR/TAP), member 10
KEGG ortholog K05657
Symbol: ABCB10

Pathways:
* ABC transporters (map02010)

Functional classification:
* KEGG Orthology (KO) > Brite Hierarchies > Protein families: signaling and cellular processes > Transporters
* Transporters > ABC transporters, eukaryotic type > ABCB (MDR/TAP) subfamily > ABCB2, 3, 8, 9, 10 subgroups

Genes in model organisms:
* Homo sapiens (human): ABCB10
* Mus musculus (house mouse): Abcb10
* Drosophila melanogaster (fruit fly): CG3156
* Caenorhabditis elegans (nematode): haf-3
* Saccharomyces cerevisiae (budding yeast): MDL1, MDL2
* Arabidopsis thaliana (thale cress): ABCB28
* Rattus norvegicus (rat): Abcb10
* Danio rerio (zebrafish): abcb10
* Schizosaccharomyces pombe (fission yeast): mdl1
* Oryza sativa japonica (Japanese rice): 4343172

Cross-references:
* TC: 3.A.1.201

References:
* Shirihai OS et al. ABC-me: a novel mitochondrial transporter induced by GATA-1 during erythroid differentiation. EMBO J 19:2492-502 (2000) doi:10.1093/emboj/19.11.2492
* Park K et al. Mode of membrane insertion of individual transmembrane segments in Mdl1 and Mdl2, multi-spanning mitochondrial ABC transporters. FEBS Lett 588:3445-53 (2014) doi:10.1016/j.febslet.2014.08.001
* Tobin MB et al. Genes encoding multiple drug resistance-like proteins in Aspergillus fumigatus and Aspergillus flavus. Gene 200:11-23 (1997) PMID:9373135
